Cep128: innate immunity interactions
Curated in InnateDB. Organism: Mus musculus.

- Stat4 interacts with Cep128 (transcriptional regulation; Cep128 dna). chromatin immunoprecipitation array, CD4-positive helper T cell, PMID 19710469